RHEA:50196: (5Z,8Z,11Z,14Z,17Z)-eicosapentaenoate + AH2 + O2 = (15S)-hydroxy-(5Z,8Z,11Z,13E,17Z)-eicosapentaenoate + A + H2O

Left side:
- (5Z,8Z,11Z,14Z,17Z)-eicosapentaenoate [all-cis-5,8,11,14,17-icosapentaenoate]: CHEBI:58562; formula C20H29O2, charge -1; SMILES CC/C=C\C/C=C\C/C=C\C/C=C\C/C=C\CCCC(=O)[O-]
- AH2 [hydrogen donor]: CHEBI:17499; formula H2R, charge 0; SMILES [H]*[H]
- O2 [dioxygen]: CHEBI:15379; formula O2, charge 0; SMILES O=O
Right side:
- (15S)-hydroxy-(5Z,8Z,11Z,13E,17Z)-eicosapentaenoate [15(S)-HEPE(1−)]: CHEBI:132087; formula C20H29O3, charge -1; SMILES CC/C=C\C[C@H](O)/C=C/C=C\C/C=C\C/C=C\CCCC(=O)[O-]
- A [hydrogen acceptor]: CHEBI:13193; formula R, charge 0; SMILES *
- H2O [water]: CHEBI:15377; formula H2O, charge 0; SMILES O
Reaction SMILES (left to right): CC/C=C\C/C=C\C/C=C\C/C=C\C/C=C\CCCC(=O)[O-].[H]*[H].O=O>>CC/C=C\C[C@H](O)/C=C/C=C\C/C=C\C/C=C\CCCC(=O)[O-].*.[H]O[H]
Status: approved, chemically balanced.

Enzymes curated in Swiss-Prot (9 proteins, 9 organisms):
- Homo sapiens (Human): PTGS2, Prostaglandin G/H synthase 2 (P35354; physiological direction left-to-right; experimental; PMID:21206090)
- Bos taurus (Bovine): PTGS2, Prostaglandin G/H synthase 2 (O62698; physiological direction left-to-right; by similarity)
- Cavia porcellus (Guinea pig): PTGS2, Prostaglandin G/H synthase 2 (P70682; physiological direction left-to-right; by similarity)
- Equus caballus (Horse): PTGS2, Prostaglandin G/H synthase 2 (O19183; physiological direction left-to-right; by similarity)
- Mus musculus (Mouse): Ptgs2, Prostaglandin G/H synthase 2 (Q05769; physiological direction left-to-right; by similarity)
- Neogale vison (American mink) (Mustela vison): PTGS2, Prostaglandin G/H synthase 2 (O62725; physiological direction left-to-right; by similarity)
- Oryctolagus cuniculus (Rabbit): PTGS2, Prostaglandin G/H synthase 2 (O02768; physiological direction left-to-right; by similarity)
- Ovis aries (Sheep): PTGS2, Prostaglandin G/H synthase 2 (P79208; physiological direction left-to-right; by similarity)
- Rattus norvegicus (Rat): Ptgs2, Prostaglandin G/H synthase 2 (P35355; physiological direction left-to-right; by similarity)

Literature: PMID:21206090
